SEED subsystem: L-rhamnose utilization

The well studied L-rhamnose utilization pathways in Escherichia coli include L-rhamnose uptake by RhaT permease, isomerization by RhaA isomerase, phosphorylation by the FGGY family kinase RhaB and breakdown by RhaD aldolase to produce glycerone-P and L-lactaldehyde.
=======================================================
Microorganisms can utilize pentoses and deoxyhexoses as their sole carbon source. There are generally two pathways for the metabolism of these sugars, one with phosphorylated intermediates and the other without such intermediates. The former pathways of bacteria and/or fungi have been studied extensively. Many bacteria, including Escherichia coli, also metabolize l-rhamnose (l-6-deoxymannose) through this type of pathway, using enzymes consisting of l-rhamnose isomerase (EC 5.3.1.14), rhamnulokinase (EC 2.7.1.5), and rhamnulose-1-phosphate aldolase (EC 4.1.2.19). The l-lactaldehyde obtained, together with dihydroxyacetone phosphate, is further converted to l-lactate or 1,2-propanediol by l-lactaldehyde dehydrogenase (EC 1.2.1.22) and lactaldehyde : propanediol oxidoreductase [EC 1.1.1.77(55)] under aerobic and anaerobic conditions, respectively.

THIS SUBSYSTEM WAS started BY MATTC and EXTENded by OlgaZ AND finally adopted by Rodionov.
============================================================================================


In contrast to E.coli, many other species showed the presence of alternative non-orthologous or weakly similar enzymes for isomearse and aldolase roles.

B. subtilis rhamnose operon lack a rhaD ortholog but has a yuxG gene that is predicted to encode two domain protein with novel rhamnulose-6P aldolase attributed to an N-terminal domain and possible lactaldehyde dehydrogenase as an C-terminal domain (this functional role may be involved in utilization of lactaldehyde formed by aldolase). The rhamnose operons in many Actinobacteria, alphaproteobacteria, T. maritima, and Deinococcus also lack RhaD but has this bifunctional yuxG gene.Also we predicted novel lactaldehyde dehydrogenase genes in rhamnose gene clusters in some species (RhaZ and RhaW) that could be involved in conversion of lactaldehyde to L-lactate to finish the rhamnose pathway. The species that lack these novel roles (like E.coli) are most likely use intrinsic aldehyde dehydrogenases (aldA or aldB) to this final step of rhamnose catabolism.
Alternatively lactaldehyde could be converted to L-1,2-propanediol by lactaldehyde reductase FucO (this route of lactaldehyde utilization is used in the L-fucose pathway of E.coli).

Actinobacteria, alphaproteobacteria, T. maritima, and Deinococcus also has xenologous displacement of L-rhamnose isomerase. The predicted in these species L-rhamnose isomerase RhaI - has a very limited similarity to RhaA from E.coli (~20%) and belongs to the same family of sugar isomerases.
An ortholog of this novel isomerase RhaI was recently chracterized in Pseud. stutzeri as a L-rhamnose isomerase (it has 90 % similarity to RhaI from Rhizobium etli):
Leang K, Takada G, Fukai Y, Morimoto K, Granstrom TB, Izumori K. Novel reactions of L-rhamnose isomerase from Pseudomonas stutzeri and its relation with D-xylose isomerase via substrate specificity. Biochim Biophys Acta. 2004 Sep 6;1674(1):68-77.

The downstream gene of the rhamnose operon in E.coli, yiiL, is present in most L-rhamnose operons of bacteria and is predicted to encode L-rhamnose mutarotase. There are recent evidence of this functional role:
Ryu KS, Kim JI, Cho SJ, Park D, Park C, Cheong HK, Lee JO, Choi BS. Structural insights into the monosaccharide specificity of Escherichia coli rhamnose mutarotase. J Mol Biol. 2005 May 27;349(1):153-62. PMID: 15876375
Ryu KS, Kim C, Kim I, Yoo S, Choi BS, Park C. NMR application probes a novel and ubiquitous family of enzymes that alter monosaccharide configuration. J Biol Chem. 2004 Jun 11;279(24):25544-8.

Some species have new predicted rhamnose transporters like RhaY permease and RhaFGHJ ABC system.

RhaS-RhaR rhamnose regulatory system is substituted by predicted rhamnose regulatory systems from other families (DeoR or LacI).

Utilization Rhamnogalacturonides, or L-rhamnose containing oligosaccharides, was experimentally studied in plant pathogen Erwinia chrysanthemi. Hugouvieux-Cotte-Pattat N. The RhaS activator controls the Erwinia chrysanthemi 3937 genes rhiN, rhiT and rhiE involved in rhamnogalacturonan catabolism. Mol Microbiol. 2004 Mar;51(5):1361-74.
Rhamnogalacturonides utilization genes (rhi) are co-regulated with rha genes by RhaS activator.
E. chrysanthemi is able to degrade the main chain of rhamnogalacturonan I which consists of alternating galacturonate and L-rhamnose residues. Unsaturated rhamnogalacturonides are generated by the extracellular enzyme RhiE. They enter the cells, probably using the RhiT tranporter, where they are degraded by the intracellular enzyme RhiN. The lack of commercially available substrates prevented from obtaining more details on the intermediates generated during this catabolism. RhiE is under the control of rhe RhaS regulator involved in rhamnose catabolism. RhiT and RhiN which probably liberates DKI and rhamnose, are submitted to a double control by RhaS and KdgR.

OTHER REFERENCES:

1. Baldoma L, Aguilar J. Metabolism of L-fucose and L-rhamnose in Escherichia coli: aerobic-anaerobic regulation of L-lactaldehyde dissimilation. J Bacteriol. 1988 Jan;170(1):416-21.
PMID: 3275622.

2. Richardson JS, Hynes MF, Oresnik IJ. A genetic locus necessary for rhamnose uptake and catabolism in Rhizobium leguminosarum bv. trifolii. J Bacteriol. 2004 Dec;186(24):8433-42.PMID: 15576793.

-----alternative pathway of L-rhamnose metabolism:-----------------

3.Watanabe S, Makino K. Novel modified version of nonphosphorylated sugar metabolism--an alternative L-rhamnose pathway of Sphingomonas sp. FEBS J. 2009 Mar;276(6):1554-67. PMID: 19187228


4. Watanabe S, Saimura M & Makino K (2008) Eukaryotic and bacterial gene clusters related to an alternative pathway of non-phosphorylated L-rhamnose metabolism. J Biol Chem., 283, 20372-20382.PMID: 18505728

Literature:
A genetic locus necessary for rhamnose uptake and catabolism in Rhizobium leguminosarum bv. trifolii. Richardson JS Journal of bacteriology 2004 Dec, PMID 15576793
Eukaryotic and bacterial gene clusters related to an alternative pathway of nonphosphorylated L-rhamnose metabolism. Watanabe S The Journal of biological chemistry 2008 Jul 18, PMID 18505728
Metabolism of L-fucose and L-rhamnose in Escherichia coli: aerobic-anaerobic regulation of L-lactaldehyde dissimilation. Baldomà L Journal of bacteriology 1988 Jan, PMID 3275622
Novel modified version of nonphosphorylated sugar metabolism--an alternative L-rhamnose pathway of Sphingomonas sp. Watanabe S The FEBS journal 2009 Mar, PMID 19187228